# catalase II (Catalase HPII, katE, UniProt P21179)

Organism: Escherichia coli K-12
Cofactors: Heme D
EC: 1.11.1.6
Copies in the complex: 4

## Function
Involved in catalase activity. Decomposes hydrogen peroxide into water and oxygen; serves to protect cells from the toxic effects of hydrogen peroxide.

## Reactions catalysed
ferroheme b + Hydrogen peroxide => Heme D